OSGEPL1-AS1 (Homo sapiens): relations recorded in Comparative Toxicogenomics Database
Gene-to-gene relations here were derived automatically, often by joining two papers through a shared chemical. They need not mean that one gene acts on the other.

OSGEPL1-AS1 controls expression of ANKAR [PMID 33656867]; OSGEPL1 [PMID 33656867].
OSGEPL1-AS1 is affected by O-methyleugenol [PMID 32234424]; benzo[a]pyrene [PMID 32234424]; hydroxyl [PMID 33656867].